propionyl-CoA:succinate CoA transferase (Uncharacterized protein ygfH, ygfH, UniProt P52043)

Organism: Escherichia coli K-12
EC: 2.8.3.-

Function
Involved in catalytic activity. Specific function unknown.

Reactions catalysed
Succinic acid + Propionyl-CoA => Propionic acid + Succinyl-CoA
Propionyl-CoA + Succinic acid <=> Propionic acid + Succinyl-CoA